Mitoxantrone
Danio rerio, Comparative Toxicogenomics Database, MeSH D008942

Mitoxantrone results in increased expression of mRNA:
- b2m, gclc, gfap, gsr, hmbsb, kcnh6a, nqo1 (PMID 30413070)

Mitoxantrone results in decreased expression of mRNA:
- eef1a1l1, fabp10a, polr2d, rpl13a, tbp (PMID 30413070)

Effects on cell and tissue processes:
- Mitoxantrone affects multicellular organismal movement, in Embryo, Nonmammalian (PMID 30413070)
